# CTCF (CCCTC-binding factor)

Organism: Homo sapiens
Source: PhosphoSitePlus regulatory sites

Modified sites with a known effect (3):
- K20 acetylation: SETFIKGkERKTYQR | process: cell differentiation, induced; transcription, induced | note: differentiation of embryoid bodies, regulates genes associated with early cardiac mesoderm differentiation, facilitates enhancer-promoter interactions | PMID 36117192
- K74 sumoylation: DPTLLQMkTEVMEGT | process: transcription, induced | PMID 22354964
- K689 sumoylation: ENIIVEVkKEPDAEP | process: transcription, induced | PMID 22354964

Protein type: C2H2-type zinc finger protein; Transcription factor; Tumor suppressor
UniProt: P49711
